Compound: D-Glucono-1,5-lactone
KEGG compound C00198
Also called: Gluconic lactone; Gluconic acid lactone; 1,5-Gluconolactone; delta-Gluconolactone; D-Gluconolactone; Gluconolactone

## Properties
- Formula: C6H10O6
- Exact mass: 178.0477
- Mol weight: 178.14

## Reactions
- D-Glucose + NAD+ <=> D-Glucono-1,5-lactone + NADH + H+ (R00300, EC 1.1.1.118, 1.1.1.121)
- D-Glucose + Quinone <=> D-Glucono-1,5-lactone + Hydroquinone (R00305, EC 1.1.5.9)
- D-Fructose + D-Glucose <=> D-Glucono-1,5-lactone + D-Sorbitol (R00874, EC 1.1.99.28)
- D-Glucono-1,5-lactone + H2O <=> D-Gluconic acid (R01519, EC 3.1.1.17)
- beta-D-Glucose + NAD+ <=> D-Glucono-1,5-lactone + NADH + H+ (R01520, EC 1.1.1.47)
- beta-D-Glucose + NADP+ <=> D-Glucono-1,5-lactone + NADPH + H+ (R01521, EC 1.1.1.47)
- beta-D-Glucose + Oxygen <=> D-Glucono-1,5-lactone + Hydrogen peroxide (R01522, EC 1.1.3.4, 1.1.3.5)
- Sinapoyl-CoA + D-Glucono-1,5-lactone <=> CoA + O-Sinapoylglucarolactone (R03861, EC 2.3.1.132)
- D-Glucose + Ubiquinone <=> D-Glucono-1,5-lactone + Ubiquinol (R06620, EC 1.1.5.2)
- D-Glucose + NADP+ <=> D-Glucono-1,5-lactone + NADPH + H+ (R07147, EC 1.1.1.119, 1.1.1.359)
- D-Glucose + Acceptor <=> D-Glucono-1,5-lactone + Reduced acceptor (R10411, EC 1.1.99.35)

## Pathways
- Pentose phosphate pathway (map00030)
- Metabolic pathways (map01100)
- Biosynthesis of secondary metabolites (map01110)
- Microbial metabolism in diverse environments (map01120)
- Carbon metabolism (map01200)

## Comment
- Same as: D04332

## Cross-references
- CAS: 90-80-2
- PubChem: 3498
- ChEBI: 16217
- PDB-CCD: LGC[PDBj]
- J-GLOBAL: J1.174F
